RHEA:64408: N-acetyl-D-muramoyl-L-alanyl-D-isoglutamine(out) + 2 H(+)(out) = N-acetyl-D-muramoyl-L-alanyl-D-isoglutamine(in) + 2 H(+)(in)

Left side:
- N-acetyl-D-muramoyl-L-alanyl-D-isoglutamine [N-acetyl-D-muramoyl-L-alanyl-D-isoglutamine(1−)] (outside): CHEBI:155830; formula C19H31N4O11, charge -1; SMILES CC(=O)N[C@H]1C(O)O[C@H](CO)[C@@H](O)[C@@H]1O[C@H](C)C(=O)N[C@@H](C)C(=O)N[C@H](CCC(=O)[O-])C(N)=O
- 2 x H(+) [hydron] (outside): CHEBI:15378; formula H, charge 1; SMILES [H+]
Right side:
- N-acetyl-D-muramoyl-L-alanyl-D-isoglutamine [N-acetyl-D-muramoyl-L-alanyl-D-isoglutamine(1−)] (inside): CHEBI:155830; formula C19H31N4O11, charge -1; SMILES CC(=O)N[C@H]1C(O)O[C@H](CO)[C@@H](O)[C@@H]1O[C@H](C)C(=O)N[C@@H](C)C(=O)N[C@H](CCC(=O)[O-])C(N)=O
- 2 x H(+) [hydron] (inside): CHEBI:15378; formula H, charge 1; SMILES [H+]
Reaction SMILES (left to right): CC(=O)N[C@H]1C(O)O[C@H](CO)[C@@H](O)[C@@H]1O[C@H](C)C(=O)N[C@@H](C)C(=O)N[C@H](CCC(=O)[O-])C(N)=O.[H+].[H+]>>CC(=O)N[C@H]1C(O)O[C@H](CO)[C@@H](O)[C@@H]1O[C@H](C)C(=O)N[C@@H](C)C(=O)N[C@H](CCC(=O)[O-])C(N)=O.[H+].[H+]
Status: approved, transport across a membrane, chemically balanced.
Specific form of: N-acetyl-D-muramoyl-L-alanyl-D-isoglutamine(out) + n H(+)(out) = N-acetyl-D-muramoyl-L-alanyl-D-isoglutamine(in) + n H(+)(in) (RHEA:76371)

Enzymes curated in Swiss-Prot (5 proteins, 5 organisms):
- Homo sapiens (Human): SLC15A1, Solute carrier family 15 member 1 (P46059; experimental; PMID:15521010)
- Canis lupus familiaris (Dog) (Canis familiaris): SLC15A1, Solute carrier family 15 member 1 (Q8WMX5; by similarity)
- Mus musculus (Mouse): Slc15a1, Solute carrier family 15 member 1 (Q9JIP7; by similarity)
- Oryctolagus cuniculus (Rabbit): SLC15A1, Solute carrier family 15 member 1 (P36836; by similarity)
- Rattus norvegicus (Rat): Slc15a1, Solute carrier family 15 member 1 (P51574; by similarity)

Literature: PMID:15521010, PMID:29224352
